Triazines
Homo sapiens, Comparative Toxicogenomics Database, MeSH D014227

Triazines results in decreased activity of protein:
- NQO1 (PMID 11154737)

Interactions in context:
- alpha-naphthoflavone inhibits the reaction [CYP1A2 protein results in increased metabolism of Triazines] (PMID 9305587)
- CYP1A2 protein results in increased metabolism of Triazines (PMID 9305587)
- furafylline inhibits the reaction [CYP1A2 protein results in increased metabolism of Triazines] (PMID 9305587)
- Gestodene inhibits the reaction [CYP1A2 protein results in increased metabolism of Triazines] (PMID 9305587)
- Ketoconazole inhibits the reaction [CYP1A2 protein results in increased metabolism of Triazines] (PMID 9305587)
